Linoleic acid metabolism
Source: KEGG, through Pathway Commons. Organism: Homo sapiens.
Linked maps: Arachidonic acid metabolism
Genes (1): AKR1B10
Small molecules (2): 13(S)-HODE; 13-oxo-9Z,11E-ODE
Pathway Commons derived these pairs by rule from the database's reactions. Any PMIDs belong to those reactions, and may not test the pair.

Relations between its molecules:
- 13(S)-HODE is consumed under control of AKR1B10.
- 13(S)-HODE is used to produce 13-oxo-9Z,11E-ODE.
- AKR1B10 controls production of 13-oxo-9Z,11E-ODE.